BIO3 (SGD:S000005341)
Organism: Saccharomyces cerevisiae S288C
Type: Gene Ontology causal activity model

Annotated activities:
- BIO3 has S-adenosyl-L-methionine:8-amino-7-oxononanoate transaminase activity [PMID 10333520]
- BIO3 acts in biotin biosynthetic process [PMID 10333520]
Other statements:
- BIO3 (located in cytoplasm) [PMID 10333520]